Reaction: N(4)-{alpha-D-Man-(1->2)-alpha-D-Man-(1->2)-alpha-D-Man-(1->3)-[alpha-D-Man-(1->3)-[alpha-D-Man-(1->2)-alpha-D-Man-(1->6)]-alpha-D-Man-(1->6)]-beta-D-Man-(1->4)-beta-D-GlcNAc-(1->4)-beta-D-GlcNAc}-L-Asn residue (MNXM62948) + H2O (WATER) = beta-D-mannose (MNXM731842) + N(4)-(alpha-D-Man-(1->2)-alpha-D-Man-(1->2)-alpha-D-Man-(1->3)-[alpha-D-Man-(1->3)-[alpha-D-Man-(1->6)]-alpha-D-Man-(1->6)]-beta-D-Man-(1->4)-beta-D-GlcNAc-(1->4)-beta-D-GlcNAc)-L-Asn residue (MNXM742297)
Mass and charge balanced.
Compounds:
- N(4)-{alpha-D-Man-(1->2)-alpha-D-Man-(1->2)-alpha-D-Man-(1->3)-[alpha-D-Man-(1->3)-[alpha-D-Man-(1->2)-alpha-D-Man-(1->6)]-alpha-D-Man-(1->6)]-beta-D-Man-(1->4)-beta-D-GlcNAc-(1->4)-beta-D-GlcNAc}-L-Asn residue (MNXM62948; chebi:60628), C68H112N4O52*2, charge 0, SMILES [*]N[C@@H](CC(=O)N[C@@H]1O[C@H](CO)[C@@H](O[C@@H]2O[C@H](CO)[C@@H](O[C@@H]3O[C@H](CO[C@H]4O[C@H](CO[C@H]5O[C@H](CO)[C@@H](O)[C@H](O)[C@@H]5O[C@H]5O[C@H](CO)[C@@H](O)[C@H](O)[C@@H]5O)[C@@H](O)[C@H](O[C@H]5O[C@H](CO)[C@@H](O)[C@H](O)[C@@H]5O)[C@@H]4O)[C@@H](O)[C@H](O[C@H]4O[C@H](CO)[C@@H](O)[C@H](O)[C@@H]4O[C@H]4O[C@H](CO)[C@@H](O)[C@H](O)[C@@H]4O[C@H]4O[C@H](CO)[C@@H](O)[C@H](O)[C@@H]4O)[C@@H]3O)[C@H](O)[C@H]2NC(C)=O)[C@H](O)[C@H]1NC(C)=O)C([*])=O
- H2O (WATER; mnx:WATER), H2O, charge 0, SMILES [H]O[H]
- beta-D-mannose (MNXM731842; chebi:28563), C6H12O6, charge 0, SMILES OC[C@H]1O[C@@H](O)[C@@H](O)[C@@H](O)[C@@H]1O
- N(4)-(alpha-D-Man-(1->2)-alpha-D-Man-(1->2)-alpha-D-Man-(1->3)-[alpha-D-Man-(1->3)-[alpha-D-Man-(1->6)]-alpha-D-Man-(1->6)]-beta-D-Man-(1->4)-beta-D-GlcNAc-(1->4)-beta-D-GlcNAc)-L-Asn residue (MNXM742297; chebi:139499), C62H102N4O47*2, charge 0, SMILES [*]N[C@@H](CC(=O)N[C@@H]1O[C@H](CO)[C@@H](O[C@@H]2O[C@H](CO)[C@@H](O[C@@H]3O[C@H](CO[C@H]4O[C@H](CO[C@H]5O[C@H](CO)[C@@H](O)[C@H](O)[C@@H]5O)[C@@H](O)[C@H](O[C@H]5O[C@H](CO)[C@@H](O)[C@H](O)[C@@H]5O)[C@@H]4O)[C@@H](O)[C@H](O[C@H]4O[C@H](CO)[C@@H](O)[C@H](O)[C@@H]4O[C@H]4O[C@H](CO)[C@@H](O)[C@H](O)[C@@H]4O[C@H]4O[C@H](CO)[C@@H](O)[C@H](O)[C@@H]4O)[C@@H]3O)[C@H](O)[C@H]2NC(C)=O)[C@H](O)[C@H]1NC(C)=O)C([*])=O

The same reaction in each source database:
- MetaCyc: Man8(GlcNAc)2-[protein] (isomer 8A1,2,3B1,3) + H2O => Man7(GlcNAc)2-[protein] (isomer 7A1,2,3B3) + beta-D-mannopyranose
- ModelSEED: H2O + Man8GlcNAc2-protein-A123B13 = beta-D-Mannose + Man7GlcNAc2-protein-A123B3

Names: endoplasmic reticulum Man8GlcNAc2 1,2-alpha-mannosidase
EC numbers: 3.2.1.210 (endoplasmic reticulum Man8GlcNAc2 1,2-alpha-mannosidase); 3.2.1.at
Source identifiers: MetaCyc RXN-18916, ModelSEED rxn44570
MetaNetX MNXR185799
